BglP-EIIA-phosphate (cpd16154) in ModelSEED biochemistry

Formed in:
- BglP-EIIA + HPr-His15-phosphate <=> BglP-EIIA-phosphate + HPr (rxn11072)
Consumed in:
- BglP-EIIBC + BglP-EIIA-phosphate <=> BglP-EIIBC-phosphate + BglP-EIIA (rxn11073)
- BglP-EIIA-phosphate + Mal-EIIBC <=> BglP-EIIA + Mal-EIIBC-phosphate (rxn11074)
- BglP-EIIA-phosphate + SacP-EIIBC <=> BglP-EIIA + SacP-EIIBC-phosphate (rxn11075)
- BglP-EIIA-phosphate + Tre-EIIBC <=> BglP-EIIA + Tre-EIIBC-phosphate (rxn11076)